Reaction: H2O + 5'-L-Valyl-floxuridine <-> L-Valine + 5-Fluorodeoxyuridine (SABIO-RK)

Homo sapiens: alpha-amino-acid esterase (EC 3.1.1.43), BPHL (Q86WA6). Source: Nucleoside ester prodrug substrate specificity of liver carboxylesterase (PMID 16223870).
  H2O + 5'-L-Valyl-floxuridine => 5-Fluorodeoxyuridine + L-Valine; rate law Michaelis-Menten; recombinant; pH 7.4, 37 °C; Km(5'-L-Valyl-floxuridine) 0.0002 M, kcat/Km(5'-L-Valyl-floxuridine) 3.895e+05 M^-1 s^-1, kcat 77.89 s^-1, concentration(5'-L-Valyl-floxuridine) 4e-05 to 0.006 M, concentration(unknown compound) 0.000103 mg/ml
Sus scrofa: carboxylesterase (EC 3.1.1.1), Q29550. Source: Nucleoside ester prodrug substrate specificity of liver carboxylesterase (PMID 16223870).
  5'-L-Valyl-floxuridine + H2O => L-Valine + 5-Fluorodeoxyuridine; tissue liver; pH 7.4, 37 °C; Vmax 3.5e-06 ± 1.667e-07 mol s^-1 g^-1, kcat/Km(5'-L-Valyl-floxuridine) 20 M^-1 s^-1, concentration(unknown compound) 0.044 mg/ml, concentration(5'-L-Valyl-floxuridine) 7.8e-05 to 0.005 M, kcat 0.07167 ± 0.001667 s^-1, Km(5'-L-Valyl-floxuridine) 0.00358 ± 0.00022 M